Organism: Homo sapiens
Source: miRTarBase
Content: experimentally tested microRNA to target interactions; genes are those of the organism named

Weak evidence from HITS-CLIP, PMID 19536157 (4):
- BEND6 (BEN domain containing 6)
- TMPRSS4 (transmembrane serine protease 4)
- TMEM151A (transmembrane protein 151A)
- RBPMS (RNA binding protein, mRNA processing factor)

Weak evidence from HITS-CLIP, PMID 21572407 (1):
TMEM184B

Weak evidence from HITS-CLIP, PMID 23313552 (9):
ALPI, ATP1B3, CYP27C1, GTF3C4, MOGAT1, PPP1R11, SSR2, TFRC, TMPO

Weak evidence from HITS-CLIP, PMID 23824327 (17):
CRCP, CORO2A, PIGS, SSBP2, SMOC2, ZNF770, TERF1, MT1A, RNF128, CCDC71L, FAIM2, R3HDM2, EPB41, FSD2, BORCS5, RBM23, RBMS3

Weak evidence from HITS-CLIP, PMID 24906430 (1):
- TBX4 (T-box transcription factor 4)

Weak evidence from HITS-CLIP, PMID 27418678 (3):
- ABI2 (abl interactor 2)
- NDRG4 (NDRG family member 4)
- TRIM56 (tripartite motif containing 56)

Weak evidence from HITS-CLIP, PMID 28735896 (4):
NUDCD3, PPIL6, SEC14L6, SLC30A4

Weak evidence from PAR-CLIP, PMID 20371350 (4):
RPRD2, SUPT16H, TRIB3, VAMP3

Weak evidence from PAR-CLIP, PMID 21572407 (7):
B3GNT2, EEF2, FAM89A, KLF13, PURB, SESN2, ZC3H4

Weak evidence from PAR-CLIP, PMID 22012620 (12):
- AGTPBP1 (ATP/GTP binding carboxypeptidase 1)
- AVL9 (AVL9 cell migration associated)
- CCT5 (chaperonin containing TCP1 subunit 5)
- CLCC1 (chloride channel CLIC like 1)
- NLGN4X (neuroligin 4 X-linked)
- NUDT21 (nudix hydrolase 21)
- PAGR1 (PAXIP1 associated glutamate rich protein 1)
- PEX5L (peroxisomal biogenesis factor 5 like)
- PGAP1 (post-GPI attachment to proteins inositol deacylase 1)
- SNX29 (sorting nexin 29)
- TFAM (transcription factor A, mitochondrial)
- TIPE1 (TNF alpha induced protein 8 like 1)

Weak evidence from PAR-CLIP, PMID 22100165 (9):
- C8A (complement C8 alpha chain)
- TRIM25 (tripartite motif containing 25)
- RIMS4 (regulating synaptic membrane exocytosis 4)
- DCAF4 (DDB1 and CUL4 associated factor 4)
- CD274 (CD274 molecule)
- ZNF37A (zinc finger protein 37A)
- HMCN1 (hemicentin 1)
- ADAMTS5 (ADAM metallopeptidase with thrombospondin type 1 motif 5)
- AIRIM (AFG2 interacting ribosome maturation factor)

Weak evidence from PAR-CLIP, PMID 22291592 (1):
METTL8

Weak evidence from PAR-CLIP, PMID 23446348 (5):
MFAP2, ZNF850, STEAP3, GRK7, CRK

Weak evidence from PAR-CLIP, PMID 23592263 (5):
APPBP2, BSCL2, DHCR24, GNAS, YOD1

Weak evidence from PAR-CLIP, PMID 24398324 (1):
- PTMA (prothymosin alpha)

Weak evidence from PAR-CLIP, PMID 26701625 (7):
ADGRL1, AMBRA1, FOSL1, HLA-C, IQSEC2, SLCO5A1, ZSWIM4

Weak evidence from PAR-CLIP, PMID 27292025 (8):
- BCL7B (BAF chromatin remodeling complex subunit BCL7B)
- CANX (calnexin)
- CLCN3 (Cl-/H+ antiporter 3)
- COQ7 (coenzyme Q7, hydroxylase)
- COX8A (cytochrome c oxidase subunit 8A)
- EXOSC2 (exosome component 2)
- MLXIP (MLX interacting protein)
- NDUFS1 (NADH:ubiquinone oxidoreductase core subunit S1)

microRNA: hsa-miR-6128
